Organisms with evidence: Salmonella enterica subsp. enterica serovar Typhimurium, Sinorhizobium meliloti 1021
Source: MetaCyc
The source copy stores no step order; order and directions below are inferred from shared metabolites.

Reactions in order:
1. UDP-α-D-galactose + di-trans,octa-cis-undecaprenyl phosphate => α-D-galactosyl-diphosphoundecaprenol + UMP (EC 2.7.8.6)
   enzyme: undecaprenyl-phosphate galactose phosphotransferase [Salmonella enterica], encoded by rfbP (STM2082)
   enzyme: undecaprenyl-phosphate galactose phosphotransferase [Sinorhizobium meliloti], encoded by exoY (RB1069); located in inner membrane (sensu Gram-negative Bacteria)
2. dTDP-β-L-rhamnose + α-D-galactosyl-diphosphoundecaprenol => α-L-Rha-(1→3)-α-D-Gal-PP-Und + dTDP + H+ (EC 2.4.1.377)
   enzyme: dTDP-Rha:alpha-D-Gal-diphosphoundecaprenol alpha-1,3-rhamnosyltransferase, gene not recorded
3. GDP-α-D-mannose + α-L-Rha-(1→3)-α-D-Gal-PP-Und => α-D-mannopyranosyl-(1→4)-α-L-rhamnopyranosyl-(1→3)-β-D-galactopyranosyl-diphospholipid + GDP + H+ (EC 2.4.1.378)
   enzyme: GDP-mannose:alpha-L-Rha-(1,3)-alpha-D-Gal-PP-Und alpha-mannosyltransferase, gene not recorded
4. CDP-α-abequose + α-D-mannopyranosyl-(1→4)-α-L-rhamnopyranosyl-(1→3)-β-D-galactopyranosyl-diphospholipid => alpha-Abe-(1->3)-alpha-D-Man-(1->4)-alpha-L-Rha-(1->3)-alpha-D-Gal-PP-Und + CDP + H+ (EC 2.4.1.60)
   enzyme: abequosyltransferase, gene not recorded
5. alpha-Abe-(1->3)-alpha-D-Man-(1->4)-alpha-L-Rha-(1->3)-alpha-D-Gal-PP-Und + H+ [out] => alpha-Abe-(1->3)-alpha-D-Man-(1->4)-alpha-L-Rha-(1->3)-alpha-D-Gal-PP-Und [out] + H+
   enzyme: Salmonella O:4 antigen repeat unit floppase, gene not recorded
6. 2 alpha-Abe-(1->3)-alpha-D-Man-(1->4)-alpha-L-Rha-(1->3)-alpha-D-Gal-PP-Und => Salmonella enterica serotype O:4 (B1) O antigen + di-trans,octa-cis-undecaprenyl diphosphate + H+ (EC 2.4.99.-)
   enzyme: Salmonella O:4 antigen polymerase, gene not recorded
   follows step 4

Genes (2): rfbP, exoY

Pathway name: Salmonella enterica serotype O:4 O antigen biosynthesis (group B1)

Identifier: PWY-8192
Synonyms: group B1 Salmonella O antigen biosynthesis
Pathway class: O-Antigen Biosynthesis
Expected taxonomic range: Bacteria
Key reactions: CDP-abequose synthase; GDP-mannose:alpha-L-Rha-(1,3)-alpha-D-Gal-PP-Und alpha-mannosyltransferase
